UMP biosynthesis II (MetaCyc pathway; reactions matched in BKMS-react)

- carbamoyl-phosphate synthase (ammonia) (EC 6.3.4.16) [Homo sapiens CPS1, CAD; Mus musculus Cps1, Cad; Saccharomyces cerevisiae S288C CPA2, URA2; Escherichia coli K-12 carB; Arabidopsis thaliana CARB; Bacillus subtilis subsp. subtilis str. 168 pyrAB, carB]; carbamoyl-phosphate synthase (glutamine-hydrolysing) (EC 6.3.5.5) [Homo sapiens CAD; Mus musculus Cad; Saccharomyces cerevisiae S288C CPA1, CPA2, URA2; Escherichia coli K-12 carA, carB; Arabidopsis thaliana CARA, CARB; Bacillus subtilis subsp. subtilis str. 168 pyrAA, pyrAB, carA, carB]: 2 ATP + L-glutamine + hydrogencarbonate + H2O = 2 ADP + phosphate + L-glutamate + carbamoyl phosphate
   note: multi-step reaction (see R00256+R10948+R10949+R01395); natural substrates, multi-step reaction
   ids: KEGG R00575; MetaCyc CARBPSYN-RXN; SABIO-RK 203; BRENDA BR152
- dihydroorotase (EC 3.5.2.3) [Homo sapiens CAD; Mus musculus Cad; Saccharomyces cerevisiae S288C URA4; Escherichia coli K-12 pyrC; Arabidopsis thaliana PYR4; Bacillus subtilis subsp. subtilis str. 168 pyrC]: (S)-dihydroorotate + H2O = N-carbamoyl-L-aspartate
   note: natural substrates
   ids: KEGG R01993; MetaCyc DIHYDROOROT-RXN; SABIO-RK 399; BRENDA BR26106
- dihydroorotate dehydrogenase (fumarate) (EC 1.3.98.1) [Saccharomyces cerevisiae S288C URA1]: (S)-dihydroorotate + fumarate = orotate + succinate
   note: natural substrates
   ids: KEGG R01867; MetaCyc RXN-9929; SABIO-RK 7103; BRENDA BR49571
- orotidine-5'-phosphate decarboxylase (EC 4.1.1.23) [Homo sapiens UMPS; Mus musculus Umps; Saccharomyces cerevisiae S288C URA3; Escherichia coli K-12 pyrF; Arabidopsis thaliana PYRE-F; Bacillus subtilis subsp. subtilis str. 168 pyrF]: orotidine 5'-phosphate = UMP + CO2
   note: natural substrates
   ids: KEGG R00965; MetaCyc OROTPDECARB-RXN; SABIO-RK 463; BRENDA BR284
- orotate phosphoribosyltransferase (EC 2.4.2.10) [Homo sapiens UMPS; Mus musculus Umps; Saccharomyces cerevisiae S288C URA5, URA10; Escherichia coli K-12 pyrE; Arabidopsis thaliana PYRE-F; Bacillus subtilis subsp. subtilis str. 168 pyrE]: orotidine 5'-phosphate + diphosphate = orotate + 5-phospho-alpha-D-ribose 1-diphosphate
   note: natural substrates
   ids: KEGG R01870; MetaCyc OROPRIBTRANS-RXN; SABIO-RK 401; BRENDA BR44268
- aspartate carbamoyltransferase (EC 2.1.3.2) [Homo sapiens CAD; Mus musculus Cad; Saccharomyces cerevisiae S288C URA2; Escherichia coli K-12 pyrB; Arabidopsis thaliana PYRB; Bacillus subtilis subsp. subtilis str. 168 pyrB]: carbamoyl phosphate + L-aspartate = phosphate + N-carbamoyl-L-aspartate
   note: natural substrates
   ids: KEGG R01397; MetaCyc ASPCARBTRANS-RXN; SABIO-RK 398; BRENDA BR43949
Gene names in square brackets are Swiss-Prot proteins with that EC number.